One subsystem of iECO26_1355, a genome-scale metabolic model of Escherichia coli O26:H11 str. 11368: 1 reaction and 1 gene.

reaction | equation | compartment | EC | gene rule | PMID
Pseudouridylate synthase | 2 H+ + Alpha-D-Ribose 5-phosphate + Uracil → H2O + Pseudouridine 5 phosphate C9H11N2O9P | cytosol | - | rluD [ECO26_3637] | -

Subsystem: Translation